MNXR159466: Glucuronidation of losartan to losartan-M7/Losartan-N2-glucuronide in hepatocytes

Reaction: UDP + Losartan-N2-glucuronide / Losartan-M7 = UDP-alpha-D-glucuronate + losartan
Mass and charge balanced.
Compounds:
- UDP (MNXM1102128; chebi:58223), C9H11N2O12P2, charge -3, SMILES O=C1C=CN([C@@H]2O[C@H](COP(=O)([O-])OP(=O)([O-])[O-])[C@@H](O)[C@H]2O)C(=O)N1
- Losartan-N2-glucuronide / Losartan-M7 (MNXM744779; biggM:lstnm7), C28H31ClN6O7, charge 0, SMILES CCCCC1=NC(Cl)=C(CO)N1CC1=CC=C(C2=CC=CC=C2C2=NN(C3OC(C(=O)O)C(O)C(O)C3O)N=N2)C=C1
- UDP-alpha-D-glucuronate (MNXM1104890; chebi:58052), C15H19N2O18P2, charge -3, SMILES O=C1C=CN([C@@H]2O[C@H](COP(=O)([O-])OP(=O)([O-])O[C@H]3O[C@H](C(=O)[O-])[C@@H](O)[C@H](O)[C@H]3O)[C@@H](O)[C@H]2O)C(=O)N1
- losartan (MNXM1108372; chebi:6541), C22H23ClN6O, charge 0, SMILES CCCCC1=NC(Cl)=C(CO)N1CC1=CC=C(C2=CC=CC=C2C2=NN=NN2)C=C1

The same reaction in each source database:
- BiGG LSTNM7hr (Glucuronidation of losartan to losartan-M7/Losartan-N2-glucuronide in hepatocytes): UDP C9H11N2O12P2 + Losartan-N2-glucuronide / Losartan-M7 = UDP-D-glucuronate + Losartan
